beta-alanine degradation III (MetaCyc pathway; reactions matched in BKMS-react)

- malonyl-CoA reductase (malonate semialdehyde-forming) (EC 1.2.1.75);  (EC 1.1.1); alcohol dehydrogenase (NADP+) (EC 1.1.1.2) [Homo sapiens AKR1A1, AKR7A3; Mus musculus Akr1a1; Saccharomyces cerevisiae S288C ADH6, ADH7, YPR1; Escherichia coli K-12 ahr, dkgA, dkgB, gpr, yahK, yeaE, yqhD]; serine 3-dehydrogenase (NADP+) (EC 1.1.1.276) [Escherichia coli K-12 ydfG]; 3-hydroxypropionate dehydrogenase (NADP+) (EC 1.1.1.298) [Escherichia coli K-12 rutE, ydfG]: 3-hydroxypropanoate + NADP+ = malonate semialdehyde + NADPH + H+
   note: natural substrates
   ids: KEGG R09289; MetaCyc RXN-8974; SABIO-RK 12224; BRENDA BR49111
- beta-alanine—2-oxoglutarate transaminase (EC 2.6.1.120); 4-aminobutyrate-2-oxoglutarate transaminase (EC 2.6.1.19) [Homo sapiens ABAT; Mus musculus Abat; Saccharomyces cerevisiae S288C UGA1; Escherichia coli K-12 gabT, puuE; Bacillus subtilis subsp. subtilis str. 168 gabT]; alanine transaminase (EC 2.6.1.2) [Homo sapiens GPT, GPT2; Mus musculus Gpt, Gpt2; Saccharomyces cerevisiae S288C ALT1; Escherichia coli K-12 alaA, alaC; Arabidopsis thaliana ALAAT1, ALAAT2, GGAT1, GGAT2]; (S)-3-amino-2-methylpropionate transaminase (EC 2.6.1.22) [Homo sapiens ABAT; Mus musculus Abat; Bacillus subtilis subsp. subtilis str. 168 gabT]; taurine-2-oxoglutarate transaminase (EC 2.6.1.55): beta-alanine + 2-oxoglutarate = 3-oxopropanoate + L-glutamate
   note: natural substrates
   ids: KEGG R00908; MetaCyc RXN-2901; SABIO-RK 1228; BRENDA BR53365
Gene names in square brackets are Swiss-Prot proteins with that EC number.